A KEGG ortholog group

Pathways:
- ABC transporters (map02010)

Functional classification:
- KEGG Orthology (KO) > Brite Hierarchies > Protein families: signaling and cellular processes > Transporters
- Transporters > ABC transporters, prokaryotic type > Saccharide, polyol, and lipid transporters > Putative chitobiose transporter

This ortholog is putative chitobiose transport system substrate-binding protein.
KEGG ortholog K17244
Symbol: chiE

Genes in model organisms:
- Synechocystis sp. PCC 6803: srrA

Cross-references:
- COG: COG1653
- TC: 3.A.1.1.40

References:
- Kazanov MD et al. Functional diversification of ROK-family transcriptional regulators of sugar catabolism in the Thermotogae phylum. Nucleic Acids Res 41:790-803 (2013) doi:10.1093/nar/gks1184
